BTF3L4 (Homo sapiens): relations recorded in Comparative Toxicogenomics Database
Gene-to-gene relations here were derived automatically, often by joining two papers through a shared chemical. They need not mean that one gene acts on the other.

BTF3L4 has its state changed by AQP7 [PMID 11972053, 32406909]; AQP9 [PMID 11972053, 19341753, 32406909]; AS3MT [PMID 28537708, 32406909]; CTSL [PMID 23968587, 32406909]; GSTO1 [PMID 16930657, 32406909]; PNP [PMID 12928150, 19248796, 32406909]; SLCO1B1 [PMID 16479312, 32406909].
BTF3L4 is affected by (-)-epigallocatechin 3-gallate [PMID 22079256]; FR900359 [PMID 37730182]; arsenite(3-) [PMID 32406909]; beauvericin [PMID 32407736]; butanal [PMID 26079696]; cobalt dichloride [PMID 19320972]; cyclosporin A [PMID 20106945, 25562108]; dicrotophos [PMID 28302478]; enniatin [PMID 32407736]; ivermectin [PMID 32959892]; ozone [PMID 35430440]; paracetamol [PMID 21420995, 33387578]; potassium chromate [PMID 22079256]; quercetin [PMID 21632981]; ribonucleotide; sunitinib [PMID 31533062]; trichostatin A [PMID 28542535]; urethane [PMID 28818685]; valproic acid [PMID 23179753].
BTF3L4 is in a complex with G3BP1.